CBLs
Signalling relations curated in SPIKE. Organism: Homo sapiens.
As an adaptor protein for receptor protein-tyrosine kinases, it positively regulates receptor protein-tyrosine kinase ubiquitination in a manner dependent upon its variant SH2 and RING finger domains. Ubiquitination of receptor protein-tyrosine kinases terminates signaling by marking active receptors for degradation

- Family with members: CBLC, CBL, CBLB